barbiturate amidohydrolase (3-oxo-3-ureidopropanoate-forming)
KEGG reaction R02139

## Equation
Barbiturate + H2O <=> 3-Oxo-3-ureidopropanoate

## Compounds
H2O (C00001, H2O)
Barbiturate (C00813, C4H4N2O3)
3-Oxo-3-ureidopropanoate (C15607, C4H6N2O4)

## Substrate-product pairs
Barbiturate / 3-Oxo-3-ureidopropanoate (RC00632)

## Pathways
Pyrimidine metabolism (map00240)
Metabolic pathways (map01100)

## Enzymes
barbiturase (EC 3.5.2.1)

## Orthologs
barbiturase (bar, K19794)

## Cross-references
RHEA: 18656
